Relations of Homo sapiens PRR13 in Comparative Toxicogenomics Database, through Pathway Commons
Pathway Commons computed the links between genes from records about chemicals. Many just mean that two genes share a chemical or a treatment in the cited papers.

PRR13 has its expression controlled by NAT10 [PMID 35877022].
PRR13 has its state changed by AQP7 [PMID 11972053, 32406909]; AQP9 [PMID 11972053, 19341753, 32406909]; AS3MT [PMID 28537708, 32406909]; CTSL [PMID 23968587, 32406909]; GSTO1 [PMID 16930657, 32406909]; PNP [PMID 12928150, 19248796, 32406909]; SLCO1B1 [PMID 16479312, 32406909].
PRR13 is affected by 5-aza-2'-deoxycytidine [PMID 23300844]; 5-fluorouracil [PMID 16391804]; Aflatoxin B2 alpha [PMID 30157460]; Delta(9)-tetrahydrocannabinol [PMID 29691375]; Resveratrol [PMID 23557933]; Vitamin E [PMID 19244175]; acrolein [PMID 32699268, 32845096]; all-trans-retinoic acid [PMID 33167477]; alpha-pinene [PMID 32699268]; arsenite(3-) [PMID 32406909]; bisphenol A [PMID 30903817]; cadmium atom [PMID 24169490]; cisplatin [PMID 21151649, 23300844, 27392435]; disodium selenite [PMID 18175754]; gallic acid [PMID 34408198]; hydralazine [PMID 17183730]; irinotecan [PMID 16391804]; methylmercury chloride [PMID 23179753]; ozone [PMID 32699268, 32845096]; sunitinib [PMID 31533062]; urethane [PMID 28818685]; valproic acid [PMID 17183730, 20546886, 23179753]; volatile organic compound [PMID 32699268].
PRR13 is in a complex with G3BP1.